Reactions and enzymes of one metabolic pathway
1. beta-nicotinate D-ribonucleotide + 5-methylbenzimidazole = nicotinate + N1-(5-phospho-alpha-D-ribosyl)-5-methylbenzimidazole
   enzyme: nicotinate-nucleotide-dimethylbenzimidazole phosphoribosyltransferase (EC 2.4.2.21) [Escherichia coli K-12 cobT]
   note: natural substrates, nucleotide
   ids: MetaCyc RXN-19306; BRENDA BS435358
2. adenosylcobinamide-GDP + 5-methylbenzimidazole ribotide phosphate = Coalpha-[alpha-(5-methylbenzimidazolyl)]-Cobeta-adenosylcobamide 5'-phosphate + GMP + H+
   enzyme: adenosylcobinamide-GDP ribazoletransferase (EC 2.7.8.26) [Escherichia coli K-12 cobS]
   note: natural substrates
   ids: MetaCyc RXN-19307
3. Coalpha-[alpha-(5-methylbenzimidazolyl)]-Cobeta-adenosylcobamide 5'-phosphate + H2O = Coalpha-[alpha-(5-methylbenzimidazolyl)]-Cobeta-adenosylcobamide + phosphate
   enzyme: adenosylcobalamin/alpha-ribazole phosphatase (EC 3.1.3.73) [Escherichia coli K-12 cobC]
   note: natural substrates
   ids: MetaCyc RXN-19324
Gene names in square brackets are Swiss-Prot proteins with that EC number.

Pathway: 5-methylbenzimidazolyl adenosylcobamide biosynthesis from adenosylcobinamide-GDP (MetaCyc pathway; reactions matched in BKMS-react)